Relations of Homo sapiens RHBDL3 in Comparative Toxicogenomics Database, through Pathway Commons
This database curates links between chemicals and genes. Its gene-to-gene pairs are inferred by rule, often only because both genes are linked to the same chemical, so the cited papers may not show a direct effect.

RHBDL3 has its expression controlled by NOG [PMID 27188386].
RHBDL3 is affected by 2-palmitoylglycerol [PMID 37199045]; CGP 52608 [PMID 28238834]; Lasiocarpine [PMID 32234424]; N(alpha)-methyl-L-tryptophan [PMID 31054353]; N-nitrosodiethylamine [PMID 21527772]; Resveratrol [PMID 23557933]; acrylamide [PMID 32763439]; aflatoxin B1 [PMID 30157460]; benzo[a]pyrene [PMID 21839799, 21871943, 27901495, 30157460, 32234424]; benzo[e]pyrene [PMID 30157460]; bisphenol A [PMID 31715268]; carbamazepine [PMID 25979313]; crocidolite asbestos [PMID 29523930]; dorsomorphin [PMID 27188386]; entinostat [PMID 26272509, 27188386]; methapyrilene [PMID 30157460]; paracetamol [PMID 26690555, 33387578]; phenylmercury acetate [PMID 26272509, 27188386]; valproic acid [PMID 24935251, 25979313, 29154799].
RHBDL3 is in a complex with RORA.